MNXR106275: Mitochondrial Carrier (MC)

Reaction: PMF (MNXM01) [side 1] + L-lysine (MNXM1364268) [side 2] + L-arginine (MNXM739527) [side 1] = PMF (MNXM01) [side 2] + L-lysine (MNXM1364268) [side 1] + L-arginine (MNXM739527) [side 2]
Mass and charge balanced. Transport between compartments.
Compounds:
- PMF (MNXM01; mnx:PMF), H, charge 1, SMILES [H+]
- L-lysine (MNXM1364268; chebi:32551), C6H15N2O2, charge 1, SMILES [NH3+]CCCC[C@H]([NH3+])C(=O)[O-]
- L-arginine (MNXM739527; chebi:32682), C6H15N4O2, charge 1, SMILES NC(=[NH2+])NCCC[C@H]([NH3+])C(=O)[O-]
EC numbers: 2.A.29.19.1

The same reaction in each source database:
- BiGG r2395 (Mitochondrial Carrier (MC)): L-Lysine [cytosol] + L-Arginine [mitochondrion] + H+ [mitochondrion] = L-Arginine [cytosol] + H+ [cytosol] + L-Lysine [mitochondrion]
- VMH r2395: h [cytosol] + L-lysine [mitochondrion] + L-arginine [cytosol] => h [mitochondrion] + L-lysine [cytosol] + L-arginine [mitochondrion]
